Pomiferin
KEGG compound C10519

## Properties
Formula: C25H24O6
Exact mass: 420.1573
Mol weight: 420.45

## Classification
Lipids > PK  Polyketides > PK12 Flavonoids > PK1205 Isoflavonoids
Phytochemical compounds > Flavonoids > Isoflavonoids > Isoflavones

## Cross-references
CAS: 572-03-2
PubChem: 12702
LIPIDMAPS: LMPK12050244
KNApSAcK: C00002562
NIKKAJI: J11.514B
